MNXR113812: acetyl-CoA:cinnamyl alcohol O-acetyltransferase

Reaction: acetyl-CoA + (E)-cinnamyl alcohol = (E)-cinnamyl acetate + CoA
Mass and charge balanced.
Compounds:
- acetyl-CoA (MNXM1104266; chebi:57288), C23H34N7O17P3S, charge -4, SMILES CC(=O)SCCNC(=O)CCNC(=O)[C@H](O)C(C)(C)COP(=O)([O-])OP(=O)([O-])OC[C@H]1O[C@@H](N2C=NC3=C2N=CN=C3N)[C@H](O)[C@@H]1OP(=O)([O-])[O-]
- (E)-cinnamyl alcohol (MNXM1371658; chebi:33227), C9H10O, charge 0, SMILES OC/C=C/C1=CC=CC=C1
- (E)-cinnamyl acetate (MNXM1108245; chebi:156069), C11H12O2, charge 0, SMILES CC(=O)OC/C=C/C1=CC=CC=C1
- CoA (MNXM727276; chebi:57287), C21H32N7O16P3S, charge -4, SMILES CC(C)(COP(=O)([O-])OP(=O)([O-])OC[C@H]1O[C@@H](N2C=NC3=C2N=CN=C3N)[C@H](O)[C@@H]1OP(=O)([O-])[O-])[C@@H](O)C(=O)NCCC(=O)NCCS
EC numbers: 2.3.1.224 (acetyl-CoA-benzylalcohol acetyltransferase)

The same reaction in each source database:
- KEGG R10474 (acetyl-CoA:cinnamyl alcohol O-acetyltransferase): Acetyl-CoA + Cinnamyl alcohol <=> CoA + Cinnamyl acetate
- MetaCyc RXN-14454: cinnamyl alcohol + acetyl-CoA = cinnamyl acetate + coenzyme A
- Rhea 36151: (E)-cinnamyl alcohol + acetyl-CoA = (E)-cinnamyl acetate + CoA
- ModelSEED rxn40266 (acetyl-CoA:cinnamyl alcohol O-acetyltransferase): Acetyl-CoA + Styrylcarbinol = CoA + Cinnamyl acetate
